SLC2A9 (Homo sapiens): relations recorded in Comparative Toxicogenomics Database
Gene-to-gene relations here were derived automatically, often by joining two papers through a shared chemical. They need not mean that one gene acts on the other.

SLC2A9 changes the state of CASP1 [PMID 18327256, 18327257, 18403674, 18604214, 22132990]; CCL2 [PMID 18327256, 18327257, 19158351, 22132990]; IL1B [PMID 18327256, 18327257, 18403674, 18604214, 21051542, 22132990 and 1 more]; IL1RN [PMID 18327256, 18327257, 22132990, 36850003]; IL6 [PMID 18327256, 18327257, 22132990, 36850003]; PARP1 [PMID 18327256, 18327257, 22132990, 31152818]; PYCARD [PMID 18327256, 18327257, 22132990, 29960001]; TGFB1 [PMID 18327256, 18327257, 22132990, 27542954].
SLC2A9 controls production of 7,9-dihydro-1H-purine-2,6,8(3H)-trione [PMID 18327256, 18327257].
SLC2A9 has its expression controlled by TGFB1 [PMID 30165855].
SLC2A9 is affected by 17beta-estradiol [PMID 30165855]; Aflatoxin B2 alpha [PMID 30157460]; Arsenic [PMID 25304211]; CGP 52608 [PMID 28238834]; Delta(9)-tetrahydrocannabinol [PMID 29691375]; Glucose [PMID 18842065]; O-methyleugenol [PMID 32234424]; Resveratrol [PMID 23557933]; aflatoxin B1 [PMID 20106945, 27153756]; arsenite(3-) [PMID 23974009]; benzbromarone [PMID 18842065]; benzo[a]pyrene [PMID 20064835, 20106945, 27901495]; bisphenol A [PMID 28505145, 31601247]; cadmium atom [PMID 35301059]; calcitriol [PMID 27107558]; copper(II) sulfate [PMID 19549813]; cyclosporin A [PMID 25562108]; fructose [PMID 18842065]; fulvestrant [PMID 31601247]; hydralazine [PMID 17183730]; quercetin [PMID 21632981]; silicon dioxide [PMID 25895662]; sodium arsenite [PMID 28589171]; testosterone [PMID 20589576, 33359661]; urethane [PMID 28818685].
SLC2A9 is affected by valproic acid [PMID 17183730, 29154799].
SLC2A9 is in a complex with RORA.